thsd7aa (ZFIN:ZDB-GENE-060503-709)
Organism: Danio rerio
Type: Gene Ontology causal activity model

Annotated activities:
- thsd7aa acts causally upstream of or within blood vessel endothelial cell migration [mutant phenotype: PMID 21520329]
- thsd7aa acts causally upstream of or within axon extension [mutant phenotype: PMID 27484901]
- thsd7aa acts causally upstream of or within glomerulus development [mutant phenotype: PMID 28814510]
- thsd7aa acts causally upstream of or within glomerular filtration [mutant phenotype: PMID 28814510]
- thsd7aa acts causally upstream of or within sprouting angiogenesis [mutant phenotype: PMID 27484901]
- thsd7aa acts causally upstream of or within podocyte development [mutant phenotype: PMID 28814510]
- thsd7aa acts causally upstream of or within regulation of Notch signaling pathway [mutant phenotype: PMID 27484901]
- thsd7aa acts causally upstream of or within angiogenesis [mutant phenotype: PMID 21520329]